A compound

[Properties]
Formula: C8H16NOR

[Reactions]
this compound + [Fe-S] cluster scaffold protein carrying a [4Fe-4S]2+ cluster + 2 S-Adenosyl-L-methionine + 2 Reduced [2Fe-2S] ferredoxin + 8 H+ <=> Dihydrolipoylprotein + [Fe-S] cluster scaffold protein + 2 Hydrogen sulfide + 4 Fe2+ + 2 L-Methionine + 2 5'-Deoxyadenosine + 2 Oxidized [2Fe-2S] ferredoxin (R12424, EC 2.8.1.8)
this compound + Lipoyl-carrier protein E2 <=> Glycine cleavage system H + [Lipoyl-carrier protein E2]-N6-octanoyl-L-lysine (R12425)
Octanoyl-[acp] + Glycine cleavage system H <=> this compound + Acyl-carrier protein (R12428, EC 2.3.1.181)
this compound <=> Dihydrolipoylprotein (R12691)

[Pathways]
Lipoic acid metabolism (map00785)
Metabolic pathways (map01100)
Biosynthesis of cofactors (map01240)

[Modules]
Lipoic acid biosynthesis, plants and bacteria, octanoyl-ACP => dihydrolipoyl-E2/H (M00881)
Lipoic acid biosynthesis, eukaryotes, octanoyl-ACP => dihydrolipoyl-H (M00882)
Lipoic acid biosynthesis, animals and bacteria, octanoyl-ACP => dihydrolipoyl-H => dihydrolipoyl-E2 (M00883)

This compound is [Glycine cleavage system H]-N6-octanoyl-L-lysine.
KEGG compound C22159
Also called: [GcvH]-N6-octanoyl-L-lysine; [GCSH]-N6-octanoyl-L-lysine

[Comment]
Generic compound in reaction hierarchy

[Cross-references]
PubChem: 405226350
